# DRD1-NPFFR2 complex

Organism: Homo sapiens
Source: CORUM
Cell line: renal proximal tubule cells
Purification: coimmunoprecipitation; colocalization by immunostaining
Reference: PMID 38965251

The kidney and brain play critical roles in the regulation of blood pressure. Neuropeptide FF (NPFF) and its receptors, NPFF-R1 and NPFF-R2, have been suggested to contribute to the pathogenesis of hypertension. Dopamine D1-like receptors colocalized and co-immunoprecipitated with NPFF-R1 and NPFF-R2 in human RPTCs. The increase in cAMP production in human RPTCs caused by fenoldopam, a D1-like receptor agonist, was attenuated by NPFF, indicating an antagonistic interaction between NPFF and D1-like receptors. The renal subcapsular infusion of NPFF in C57BL/6 mice decreased renal sodium excretion and increased blood pressure. The NPFF-mediated increase in blood pressure was prevented by RF-9, an antagonist of NPFF receptors. Taken together, our findings suggest that autocrine NPFF and its receptors in the kidney regulate blood pressure, but the mechanisms remain to be determined (PMID: 38965251).

Subunits (2):
- DRD1 (dopamine receptor D1): D(1A) dopamine receptor
- NPFFR2 (neuropeptide FF receptor 2): Neuropeptide FF receptor 2

Functions: G protein-coupled receptor signaling pathway; G protein-coupled dopamine receptor signaling pathway; neuropeptide signaling pathway; regulation of blood pressure
